Myo9b (MGI:MGI:106624)
GO-CAM causal activity model. Organism: Mus musculus.

Annotated activities:
- Myo9b has ATP binding [sequence orthology: GO_REF:0000008]
- Myo9b has GTPase activator activity [sequence orthology: GO_REF:0000008]
- Myo9b has actin binding [sequence orthology: GO_REF:0000008]
- Myo9b has actin filament binding [sequence orthology: GO_REF:0000008]
- Myo9b has cytoskeletal motor activity [sequence orthology: GO_REF:0000008]
- Myo9b has microfilament motor activity [direct assay: PMID 17314409]
- Myo9b acts causally upstream of or within actin-myosin filament sliding [sequence orthology: GO_REF:0000008]
- Myo9b acts causally upstream of or within Rho protein signal transduction [mutant phenotype: PMID 20566876]
- Myo9b acts causally upstream of or within lamellipodium morphogenesis [mutant phenotype: PMID 20566876]
- Myo9b acts causally upstream of or within establishment of cell polarity [mutant phenotype: PMID 20566876]
- Myo9b acts causally upstream of or within monocyte chemotaxis [mutant phenotype: PMID 20566876]
- Myo9b acts causally upstream of or within macrophage chemotaxis [mutant phenotype: PMID 20566876]
- Myo9b acts causally upstream of or within positive regulation of GTPase activity [direct assay: PMID 17314409]
Other statements:
- Myo9b (located in cytoplasm) [sequence orthology: GO_REF:0000008]
- Myo9b (located in filopodium tip) [direct assay: PMID 17314409]
- Myo9b (located in lamellipodium) [direct assay: PMID 17314409]
- Myo9b (located in ruffle) [direct assay: PMID 17314409]